FMN biosynthesis in Methanothermobacter thermautotrophicus (strain ATCC 29096 / DSM 1053 / JCM 10044 / NBRC 100330 / Delta H) (Methanobacterium thermoautotrophicum)

Class: Cofactor biosynthesis

Sub-pathway: FMN from riboflavin (CTP route)
Step 1 of 1: Riboflavin kinase, gene ribK (MTH_1500), UniProt O27544, EC 2.7.1.161
  riboflavin + CTP = CDP + FMN + H(+) [RHEA:25021]
  Cofactors: Mg(2+)
  Evidence for the pathway: by sequence model
